A compound

Properties
  Formula: C12H21O2SR

Reactions
  Decanoyl-[acp] + Malonyl-[acyl-carrier protein] <=> this compound + CO2 + Acyl-carrier protein (R04963, EC 2.3.1.179, 2.3.1.41)
  (3R)-3-Hydroxydodecanoyl-[acyl-carrier protein] + NADP+ <=> this compound + NADPH + H+ (R04964, EC 1.1.1.100, 2.3.1.85)

Pathways
  Fatty acid biosynthesis (map00061)
  Metabolic pathways (map01100)
  Fatty acid metabolism (map01212)

Modules
  Fatty acid biosynthesis, elongation (M00083)

Classification
  Lipids > FA  Fatty acyls > FA07 Fatty esters > FA0706 Fatty acyl ACPs

Name of this compound: 3-Oxododecanoyl-[acp]
KEGG compound C05756
Also called: 3-Oxododecanoyl-[acyl-carrier protein]

Comment
  Generic compound in reaction hierarchy

Cross-references
  PubChem: 8051
  LIPIDMAPS: LMFA07060014
